Organism: Ehrlichia ruminantium (strain Gardel)

Member: Elongation factor P, gene efp (ERGA_CDS_03190), UniProt Q5FHJ7
  Location: Cytoplasm
  Function: Involved in peptide bond synthesis. Stimulates efficient translation and peptide-bond synthesis on native or reconstituted 70S ribosomes in vitro. Probably functions indirectly by altering the affinity of the ribosome for aminoacyl-tRNA, thus increasing their reactivity as acceptors for peptidyl transferase.
  Evidence for the pathway: by sequence model

Pathway: polypeptide chain elongation (protein biosynthesis) in Ehrlichia ruminantium (strain Gardel).
